Organism: Homo sapiens
Source: CollecTRI2
Regulator class: candidate transcription cofactor
Content: signed links from curated resources and from text mining of abstracts (ExTRI2); counts in brackets are statements of an increase or a decrease

Activated targets (1):
- CDC20 (cell division cycle 20): ExTRI2; PMID 32147549

Repressed targets (1):
- RPS4X (ribosomal protein S4 X-linked): ExTRI2 (1 up, 1 down); PMID 33757492

Targets with no sign in the literature, given a positive sign by the database's default rules (2):
- FUS (FUS DNA/RNA binding protein): ExTRI2; PMID 34853466
- CCND1 (cyclin D1): ExTRI2; PMID 37845349

Regulator: GTF2E2 (general transcription factor IIE subunit 2)
